A drug

Properties:
  Formula: C20H22NO4. Na
  Exact mass: 363.1447
  Mol weight: 363.3827

Efficacy:
  Radiosensitizer

Name of this drug: Efaproxiral sodium (USAN)
KEGG drug D03962

Classification:
  Anatomical Therapeutic Chemical (ATC) classification > L ANTINEOPLASTIC AND IMMUNOMODULATING AGENTS > L01 ANTINEOPLASTIC AGENTS > L01X OTHER ANTINEOPLASTIC AGENTS > L01XD Sensitizers used in photodynamic/radiation therapy > L01XD06 Efaproxiral

Comment:
  Treatment of clinical conditions characterized by tissue hypoxia including cardiovascular, surgical, and critical care conditions, Adjunctive treatment in standard radiation therapy and chemotherapy (synthetic allosteric modifier of hemoglobin)
  ATC code: L01XD06
  Chemical structure group: DG00709

Cross-references:
  CAS: 170787-99-2
  PubChem: 47205948
  LigandBox: D03962
